NTRK3 (Homo sapiens): relations recorded in Comparative Toxicogenomics Database
This database curates links between chemicals and genes. Its gene-to-gene pairs are inferred by rule, often only because both genes are linked to the same chemical, so the cited papers may not show a direct effect.

NTRK3 has its expression controlled by FGF8 [PMID 17085092]; NTF3 [PMID 16996685, 31676349]; SHH [PMID 17085092].
NTRK3 is affected by 17beta-estradiol [PMID 20660070]; 4,4'-sulfonyldiphenol [PMID 31601247]; Arsenic [PMID 25304211]; Arsenic Trioxide [PMID 29898774]; Manganese; Mercury [PMID 19937285]; N(alpha)-methyl-L-tryptophan [PMID 31054353]; Resveratrol [PMID 25888808]; aflatoxin B1 [PMID 30157460]; all-trans-retinoic acid [PMID 16996685, 17085092]; amiodarone [PMID 19774075]; arsenite(3-) [PMID 23974009]; atrazine [PMID 22378314]; belinostat [PMID 27188386]; benzo[a]pyrene [PMID 22178795, 22316170, 27901495]; bis(2-ethylhexyl) phthalate [PMID 31163220]; butanal [PMID 26079696]; cadmium dichloride [PMID 12160620]; calcitriol [PMID 16002434]; crocidolite asbestos [PMID 18687144]; doxorubicin [PMID 30031762]; ethyl methanesulfonate [PMID 23649840]; fonofos [PMID 22847954]; fulvestrant [PMID 31601247]; methylmercury chloride [PMID 28001369].
NTRK3 is affected by nickel atom [PMID 19130878, 24768652, 25583101]; paracetamol [PMID 26690555]; parathion [PMID 22847954]; ponatinib [PMID 19878872]; progesterone [PMID 20660070]; rotenone [PMID 29955902]; sarin [PMID 19522546]; silicon dioxide [PMID 23806026, 25895662]; terbufos [PMID 22847954]; titanium dioxide [PMID 34973136]; triclosan [PMID 30510588]; valproic acid [PMID 25979313].